Curated chemical-gene interactions, Comparative Toxicogenomics Database
Organism: Mus musculus

The compound results in increased expression of mRNA:
- Cyp3a11 (PMID 22310298)

Compound: tebufenozide (MeSH C082026)
